nosiheptide biosynthetic gene cluster from Streptomyces sp. (MIBiG BGC0001707)

Organism: Streptomyces sp. (NCBI taxon 1931)
Biosynthetic class: ribosomal, RiPP
Locus: KX173290.1
Annotation: completeness unknown, quality questionable.

Compounds
- nosiheptide: C51H43N13O12S6, 1221.1478 Da; SMILES C/C=C\1/C2=NC(=CS2)C(=O)NC3CC(C(=O)OCC4=C5C(=C(C(=O)SCC(C6=NC(=CS6)C7=N/C(=C\8/NC(=CS8)C(=O)NC(=C)C(=O)N)/C(=O)C=C7C9=NC(=CS9)C(=O)NC(C(=O)N1)C(C)O)NC(=O)C1=CSC3=N1)NC5=CC=C4)C)O; bioactivity: antibacterial

Genes, in cluster order
- AQM75222.1 (99 aa, - strand): molecular chaperone GroES
- AQM75223.1 (192 aa, - strand): mobilization protein. predicted role: biosynthetic, additional; domains ADH_N
- AQM75224.1 (148 aa, - strand): LSU ribosomal protein L11P
- AQM75225.1 (364 aa, + strand): transposase. predicted role: other
- AQM75226.1 (366 aa, - strand): NosO. predicted role: biosynthetic; domains Lant_dehydr_C
- AQM75227.1 (389 aa, - strand): NosN. predicted role: biosynthetic; domains PF04055
- AQM75228.1 (49 aa, - strand): NosM. predicted role: biosynthetic; domains thiostrepton
- AQM75229.1 (397 aa, + strand): NosL. predicted role: biosynthetic; domains PF06968
- AQM75230.1 (123 aa, + strand): NosK
- AQM75231.1 (378 aa, + strand): NosI. predicted role: biosynthetic, additional; domain order AMP-binding
- AQM75232.1 (480 aa, + strand): NosH
- AQM75233.1 (589 aa, + strand): NosG. predicted role: biosynthetic; domains YcaO, TIGR03604
- AQM75234.1 (397 aa, + strand): NosF
- AQM75235.1 (482 aa, + strand): NosE. predicted role: biosynthetic; domains Lant_dehydr_N
- AQM75236.1 (358 aa, + strand): NosD. predicted role: biosynthetic; domains Lant_dehydr_C
- AQM75237.1 (452 aa, + strand): NosC. predicted role: biosynthetic, additional; domains p450
- AQM75238.1 (407 aa, + strand): NosB. predicted role: biosynthetic, additional; domains p450
- AQM75239.1 (166 aa, + strand): NosA. predicted role: biosynthetic; domains thio_amide
- AQM75240.1 (154 aa, - strand): serine/threonine protein kinase
- AQM75241.1 (180 aa, - strand): hypothetical protein
- AQM75242.1 (154 aa, - strand): transposase
- AQM75243.1 (150 aa, - strand): serine/threonine protein kinase
- AQM75244.1 (304 aa, + strand): transposase. predicted role: other

References: url:https://jglobal.jst.go.jp/en/detail?JGLOBAL_ID=201702255913252861&rel=0